Lymph_nodes_lungs_comp (BioModels MODEL2503040001, file Lymph_nodes_lungs_comp.xml)

Compartments: Lymph_nodes_lungs_comp (size 1)

Species
- B_n: initial 60000
- CTL: initial 0
- EPi: initial 0
- H_n: initial 100000
- IDC_lungs: initial 0
- IFN_g: initial 0
- IL_12: initial 0
- IL_2: initial 0
- IL_6: initial 0
- IgA: initial 0
- IgG: initial 0
- IgM: initial 0
- MDC: initial 0
- M_a: initial 0
- P: initial 0
- T_n: initial 33000
- Tfh: initial 0
- Th1: initial 0
- V: initial 0

Reactions
1. B_n ->: B_n => (nothing)
   rate = d_B * B_n
2. B_n -Tfh-> P: B_n => P
   modifier: Tfh (raises the rate)
   rate = a_B_P * B_n * Tfh / (Tfh + s_Tfh_B)
3. -MDC, Tfh-> B_n: (nothing) => B_n
   modifiers: MDC (raises the rate), Tfh (raises the rate)
   rate = p_B * B_n * MDC / (MDC + s_MDC_B_prol) * Tfh / (Tfh + s_Tfh_B)
4. -> B_n: (nothing) => B_n
   rate = d_B * B_0
5. H_n ->: H_n => (nothing)
   rate = d_T * H_n
6. H_n -IL_12-> Th1: H_n => Th1
   modifier: IL_12 (raises the rate)
   rate = a_CD4_Th1 * H_n * IL_12 / (IL_12 + s_IL12_CD4_diff)
7. H_n -IL_6-> Tfh: H_n => Tfh
   modifier: IL_6 (raises the rate)
   rate = a_CD4_Tfh * H_n * IL_6 / (IL_6 + s_IL6_CD4_diff)
8. -IL_6, MDC-> H_n: (nothing) => H_n
   modifiers: IL_6 (lowers the rate), MDC (raises the rate)
   rate = p_CD4 * H_n * MDC / (MDC + s_MDC_CD4_prol) * s_IL6_T_prol / (IL_6 + s_IL6_T_prol)
9. -> H_n: (nothing) => H_n
   rate = d_T * CD4_0
10. T_n ->: T_n => (nothing)
   rate = d_T * T_n
11. T_n -IL_2-> CTL: T_n => CTL
   modifier: IL_2 (raises the rate)
   rate = a_CD8_CTL * T_n * IL_2 / (IL_2 + s_IL2_T_diff)
12. -MDC, IL_2, IL_6-> T_n: (nothing) => T_n
   modifiers: IL_2 (raises the rate), IL_6 (lowers the rate), MDC (raises the rate)
   rate = p_CD8 * T_n * MDC / (MDC + s_MDC_CD8_prol) * s_IL6_T_prol / (IL_6 + s_IL6_T_prol) * IL_2 / (IL_2 + s_IL2_T_prol)
13. -> T_n: (nothing) => T_n
   rate = d_T * CD8_0
14. CTL ->: CTL => (nothing)
   rate = d_CTL * CTL
15. IDC_lungs -V-> MDC: IDC_lungs => MDC
   modifier: V
   rate = m_IDC_ln * delay(IDC_lungs, t_IDC) * delay(V, t_IDC) / (delay(V, t_IDC) + s_V_IDC_migr)
16. IFN_g ->: IFN_g => (nothing)
   rate = d_IFN * IFN_g
17. -CTL, Th1, V-> IFN_g: (nothing) => IFN_g
   modifiers: CTL (raises the rate), Th1 (raises the rate), V (raises the rate)
   rate = r_IFN_Th1 * Th1 * V / (V + s_V_IFN_prod) + r_IFN_CTL * CTL * V / (V + s_V_IFN_prod)
18. IL_12 ->: IL_12 => (nothing)
   rate = d_IL12 * IL_12
19. -M_a, MDC-> IL_12: (nothing) => IL_12
   modifiers: MDC (raises the rate), M_a (raises the rate)
   rate = r_IL12_Ma * M_a + r_IL12_MDC * MDC
20. IL_2 ->: IL_2 => (nothing)
   rate = d_IL2 * IL_2
21. -Th1, Tfh-> IL_2: (nothing) => IL_2
   modifiers: Tfh (raises the rate), Th1 (raises the rate)
   rate = r_IL2_Th1 * Th1 + r_IL2_Tfh * Tfh
22. IL_6 ->: IL_6 => (nothing)
   rate = d_IL6 * IL_6
23. -EPi, M_a-> IL_6: (nothing) => IL_6
   modifiers: EPi (raises the rate), M_a (raises the rate)
   rate = r_IL6_EPi * EPi + r_IL6_Ma * M_a
24. IgA ->: IgA => (nothing)
   rate = d_IgA * IgA
25. -P-> IgA: (nothing) => IgA
   modifier: P (raises the rate)
   rate = r_IgA_P * P
26. IgG ->: IgG => (nothing)
   rate = d_IgG * IgG
27. -P-> IgG: (nothing) => IgG
   modifier: P (raises the rate)
   rate = r_IgG_P * P
28. IgM ->: IgM => (nothing)
   rate = d_IgM * IgM
29. -P-> IgM: (nothing) => IgM
   modifier: P (raises the rate)
   rate = r_IgM_P * P
30. MDC ->: MDC => (nothing)
   rate = d_MDC * MDC
31. P ->: P => (nothing)
   rate = d_P * P
32. Tfh ->: Tfh => (nothing)
   rate = d_Tfh * Tfh
33. Th1 ->: Th1 => (nothing)
   rate = d_Th1 * Th1

Parameters
B_0 = 60000; CD4_0 = 100000; CD8_0 = 33000; a_B_P = 0.82; a_CD4_Tfh = 0.386; a_CD4_Th1 = 0.744; a_CD8_CTL = 3.665; d_B = 0.008; d_CTL = 0.05; d_IFN = 4; d_IL12 = 1.4; d_IL2 = 15
d_IL6 = 1; d_IgA = 0.08; d_IgG = 0.04; d_IgM = 0.1; d_MDC = 0.5; d_P = 0.2; d_T = 0.008; d_Tfh = 0.05; d_Th1 = 0.05; m_IDC_ln = 1.942; p_B = 1.39; p_CD4 = 1.02
p_CD8 = 3.94; r_IFN_CTL = 0.0065; r_IFN_Th1 = 0.0037; r_IL12_MDC = 3.4e-05; r_IL12_Ma = 0.0008; r_IL2_Tfh = 0.00028; r_IL2_Th1 = 0.00017; r_IL6_EPi = 8.436e-06; r_IL6_Ma = 0.00295; r_IgA_P = 7e-06; r_IgG_P = 6e-06; r_IgM_P = 6.5e-06
s_IL12_CD4_diff = 4.219; s_IL2_T_diff = 18.34; s_IL2_T_prol = 17.6; s_IL6_CD4_diff = 4.49; s_IL6_T_prol = 797; s_MDC_B_prol = 17600; s_MDC_CD4_prol = 10717; s_MDC_CD8_prol = 4400; s_Tfh_B = 220836; s_V_IDC_migr = 1.11577e+09; s_V_IFN_prod = 7.89673e+06; t_IDC = 0.627